Pathway figure: STAP2 regulates the advancement of renal fibrosis through the HSP27-PI3K/AKT signaling pathway
Paper: STAP2 promotes the progression of renal fibrosis via HSP27. Yuan Yuan, et al. J Transl Med. 2024;22(NA). PMC11556045, F8
Text mining of the figure suggests these Homo sapiens genes: IRF6, STAP2, PIK3CA, PIK3CB, PIK3CD, PIK3CG, PIK3R3, PIK3R4, PIK3R5, PIK3R6, PIK3R1, PIK3R2, HSPB1, HSPB2, AKT1, AKT2, AKT3, ACTA1, CDH1, FZR1, ITK, SLC22A3

Caption: STAP2 regulates the advancement of renal fibrosis through the HSP27-PI3K/AKT signaling pathway. After various factors lead to renal injury, the upregulation of STAP2 promotes the interaction between STAP2 and HSP27, further enhancing the phosphorylation of HSP27 and activation of the PI3K/AKT signaling pathway, which results in the loss of epithelial phenotype in epithelial cells, activation of fibroblasts and ultimately results in renal interstitial fibrosis
